Organism: Homo sapiens

Complexes listed under this subunit:
1. [this subunit] x2 [PDB; PDB:9h1z]

Subunit: OAS2